Organism: Talaromyces sp

Member: Atrochrysone carboxyl ACP thioesterase phlA, gene phlA, UniProt P0DYC1, EC 3.1.2.-
  (3R)-atrochrysone 2-carbonyl-[ACP] + H2O => (3R)-atrochrysone 2-carboxylate + holo-[ACP] + H(+) [RHEA:64236] PMID:35274920
  Cofactors: Zn(2+)
  Function: Atrochrysone carboxyl ACP thioesterase, part of the gene cluster that mediates the biosynthesis of atropisomers phlegmacins, unsymmetrically 7,10'-homo-coupled dihydroanthracenones (PubMed:35274920). PhlD and PhlA are responsible for the generation of the universal anthraquinone precursor atrochrysone carboxylic acid from 8 malonyl-CoA units (PubMed:35274920). The PKS phlD produces the atrochrysone thioester and the atrochrysone carboxyl ACP thioesterase phlA then breaks the thioester bond and releases the atrochrysone carboxylic acid from phlD (PubMed:35274920). The C6-O-methylation of atrochrysone to form 6-O-methyl ether torosachrysone may be catalyzed by a separated methyltransferase, not encoded by the cluster. The laccase phlC is then responsible for the specific regioselective dimerization to produce the unsymmetrically 7,10'-homo-coupled dihydroanthracenones phlegmacins. This reaction requires the presence of the Fas partner protein phlB which colocalizes with phlC at the mitochondrial membrane (Probable).
  Evidence for the pathway: curator inference (PMID:35274920)
Member: Fasciclin partner protein phlB, gene phlB, UniProt P0DYC2
  Location: Mitochondrion membrane; Single-pass membrane protein
  Function: Fasciclin partner protein, part of the gene cluster that mediates the biosynthesis of atropisomers phlegmacins, unsymmetrically 7,10'-homo-coupled dihydroanthracenones (PubMed:35274920). PhlB acts as a partner protein for the laccase phlC to catalyze the unsymmetrically regioselective dimerization of torosachrysone monomers to produce the final phlegmacins (PubMed:35274920). PhlD and PhlA are responsible for the generation of the universal anthraquinone precursor atrochrysone carboxylic acid from 8 malonyl-CoA units. The PKS phlD produces the atrochrysone thioester and the atrochrysone carboxyl ACP thioesterase phlA then breaks the thioester bond and releases the atrochrysone carboxylic acid from phlD. The C6-O-methylation of atrochrysone to form 6-O-methyl ether torosachrysone may be catalyzed by a separated methyltransferase, not encoded by the cluster. The laccase phlC is then responsible for the specific regioselective dimerization to produce the unsymmetrically 7,10'-homo-coupled dihydroanthracenones phlegmacins. This reaction requires the presence of the Fas partner protein phlB which colocalizes with phlC at the mitochondrial membrane (Probable).
  Evidence for the pathway: experimental (PMID:35274920)
Member: Multicopper oxidase phlC, gene phlC, UniProt P0DYC3, EC 1.10.3.18
  4 (R)-torosachrysone + O2 => 2 phlegmacin + 2 H2O + 2 H(+) [RHEA:86387] PMID:35274920
  Location: Mitochondrion membrane
  Function: Laccase, part of the gene cluster that mediates the biosynthesis of atropisomers phlegmacins, unsymmetrically 7,10'-homo-coupled dihydroanthracenones (PubMed:35274920). PhlC is involved in the unsymmetrically regioselective dimerization of torosachrysone monomers to produce the final phlegmacins (PubMed:35274920). PhlD and PhlA are responsible for the generation of the universal anthraquinone precursor atrochrysone carboxylic acid from 8 malonyl-CoA units. The PKS phlD produces the atrochrysone thioester and the atrochrysone carboxyl ACP thioesterase phlA then breaks the thioester bond and releases the atrochrysone carboxylic acid from phlD. The C6-O-methylation of atrochrysone to form 6-O-methyl ether torosachrysone may be catalyzed by a separated methyltransferase, not encoded by the cluster. The laccase phlC is then responsible for the specific regioselective dimerization to produce the unsymmetrically 7,10'-homo-coupled dihydroanthracenones phlegmacins. This reaction requires the presence of the Fas partner protein phlB which colocalizes with phlC at the mitochondrial membrane (Probable).
  Evidence for the pathway: experimental (PMID:35274920)
Member: Atrochrysone carboxylic acid synthase phlD, gene phlD, UniProt P0DYC4, EC 2.3.1.-
  holo-[ACP] + 8 malonyl-CoA + 8 H(+) => (3R)-atrochrysone 2-carbonyl-[ACP] + 8 CO2 + 8 CoA + 2 H2O [RHEA:64232] PMID:35274920
  Cofactors: pantetheine 4'-phosphate
  Evidence for the pathway: curator inference (PMID:35274920)

Pathway: Secondary metabolite biosynthesis in Talaromyces sp.
